EC 2.7.7.71: D-glycero-alpha-D-manno-heptose 1-phosphate guanylyltransferase (BRENDA)
BRENDA pathways: d-mannose degradation
KEGG pathways: Amino sugar and nucleotide sugar metabolism; Biosynthesis of secondary metabolites; Fructose and mannose metabolism; Starch and sucrose metabolism
MetaCyc pathways: GDP-D-glycero-alpha-D-manno-heptose biosynthesis; GDP-alpha-D-glucose biosynthesis; GDP-mannose biosynthesis

Protein:
- hddC (Q8GJ90) (serotype I); Yersinia pseudotuberculosis [Kim 2019, Kim 2020]
- hddC (Q9AGY6) (DSM 10155); Aneurinibacillus thermoaerophilus [Kneidinger 2001]
- wcbM (Q63R79); Burkholderia pseudomallei, Burkholderia pseudomallei K96243 [Park 2017]

Natural substrates and products:
- D-glycero-alpha-D-manno-heptose 1-phosphate + GTP -> GDP-D-glycero-alpha-D-manno-heptose + diphosphate; Burkholderia pseudomallei, Burkholderia pseudomallei K96243, Yersinia pseudotuberculosis [Park 2017, Kim 2019, Kim 2020]
- D-glycero-D-alpha-manno-heptose 1-phosphate + GTP -> GDP-D-glycero-D-alpha-manno-heptose + diphosphate (the enzyme is involved in biosynthesis of GDP-D-glycero-D-manno-heptose, which is required for assembly of S-layer glycoprotein in Gram-positive bacteria); Aneurinibacillus thermoaerophilus [Kneidinger 2001]

Substrates and products:
- alpha-D-mannose 1-phosphate and GTP are used for the enzyme assay; Yersinia pseudotuberculosis [Kim 2020]
- the assay is performed with glucose 1-phosphate and GTP; Burkholderia pseudomallei, Burkholderia pseudomallei K96243 [Park 2017]
- alpha-D-mannose 1-phosphate + GTP -> GDP-alpha-D-mannose + diphosphate; Yersinia pseudotuberculosis [Kim 2020]
- D-glucose 1-phosphate + GTP -> GDP-D-glucose + diphosphate; Burkholderia pseudomallei, Burkholderia pseudomallei K96243 [Park 2017]
- D-glycero-D-alpha-manno-heptose 1-phosphate + GTP -> GDP-D-glycero-D-alpha-manno-heptose + diphosphate (no activity with ATP, CTP, dTTP or UTP); Aneurinibacillus thermoaerophilus [Kneidinger 2001]

Metals and ions:
- Mg2+ (magnesium is absolutely required for catalytic activity of YpHddC as a cofactor and also is essential for crystallization); Yersinia pseudotuberculosis [Kim 2019]
- Mg2+ (required); Burkholderia pseudomallei, Yersinia pseudotuberculosis [Park 2017, Kim 2020]

Inhibitors (-):
- inhibitor screening; Burkholderia pseudomallei [Park 2017]
- (-)-nyasol; Burkholderia pseudomallei [Park 2017]
- ethyl 5-(([(5-benzyl-1,3,4-oxadiazol-2-yl)thio]acetyl)amino)-4-cyano-3-methyl-2-thiophenecarboxylate (Chembridge 7929959, a lead compound against YpHddC, blocks HddC nucleotidyltransferase activity transferring the GMP moiety to alpha-D-mannose-1-phosphate); Yersinia pseudotuberculosis [Kim 2020]

IC50:
- 0.000222 mM for ethyl 5-(([(5-benzyl-1,3,4-oxadiazol-2-yl)thio]acetyl)amino)-4-cyano-3-methyl-2-thiophenecarboxylate (recombinant His6-tagged enzyme, pH 7.5, 22°C); Yersinia pseudotuberculosis [Kim 2020]
- 0.0176 mM for (-)-nyasol (recombinant enzyme, pH 7.5, 37°C, versus 1-phosphate and GTP); Burkholderia pseudomallei [Park 2017]

KM:
- steady-state kinetics; Burkholderia pseudomallei [Park 2017]
- 0.12 mM for GTP (recombinant His6-tagged enzyme, pH 7.5, 22°C, with alpha-D-mannose 1-phosphate); Yersinia pseudotuberculosis [Kim 2020]
- 0.16 mM for GTP (recombinant enzyme, pH 7.5, 37°C); Burkholderia pseudomallei [Park 2017]
- 0.33 mM for D-glucose 1-phosphate (recombinant enzyme, pH 7.5, 37°C); Burkholderia pseudomallei [Park 2017]
- 0.64 mM for alpha-D-mannose 1-phosphate (recombinant His6-tagged enzyme, pH 7.5, 22°C); Yersinia pseudotuberculosis [Kim 2020]

kcat:
- 0.0107 s-1 for GTP (recombinant enzyme, pH 7.5, 37°C); Burkholderia pseudomallei [Park 2017]
- 0.0117 s-1 for D-glucose 1-phosphate (recombinant enzyme, pH 7.5, 37°C); Burkholderia pseudomallei [Park 2017]
- 0.56 s-1 for alpha-D-mannose 1-phosphate (recombinant His6-tagged enzyme, pH 7.5, 22°C); Yersinia pseudotuberculosis [Kim 2020]
- 3.22 s-1 for GTP (recombinant His6-tagged enzyme, pH 7.5, 22°C, with alpha-D-mannose 1-phosphate); Yersinia pseudotuberculosis [Kim 2020]

kcat/KM:
- 0.036 mM-1 s-1 for D-glucose 1-phosphate (recombinant enzyme, pH 7.5, 37°C); Burkholderia pseudomallei [Park 2017]
- 0.067 mM-1 s-1 for GTP (recombinant enzyme, pH 7.5, 37°C); Burkholderia pseudomallei [Park 2017]
- 0.875 mM-1 s-1 for alpha-D-mannose 1-phosphate (recombinant His6-tagged enzyme, pH 7.5, 22°C); Yersinia pseudotuberculosis [Kim 2020]
- 26.8 mM-1 s-1 for GTP (recombinant His6-tagged enzyme, pH 7.5, 22°C, with alpha-D-mannose 1-phosphate); Yersinia pseudotuberculosis [Kim 2020]

Function:
- manual docking of GTP with a native YpHddC. Glu80 is found in a unique motif EXEPLGTGGA among approximately five thousand HddC homologues. Therefore, the formation of hydrogen bonds between two oxygens of Glu80 and two nitrogen atoms of GMPPN is suggests to be a major driving force to select and interact with the guanine ring of GMPPN. Glu80 is the key residue to hold GTP in the nucleotide-binding pocket. The active site residues of YpHddC are properly designed to accommodate GTP as a crucial base; Yersinia pseudotuberculosis [Kim 2019]
- malfunction (blockage of the biosynthesis pathway of GDP-6-deoxy-alpha-D-manno-heptose is lethal or increases antibiotics susceptibility to pathogens); Yersinia pseudotuberculosis [Kim 2020]
- metabolism (D-glycero-alpha-D-manno-heptose-1-phosphate guanylyltransferase (HddC) is the fourth enzyme synthesizing a building component of lipopolysaccharide (LPS) of Gram-negative bacteria); Yersinia pseudotuberculosis [Kim 2019]
- metabolism (the GDP-D-alpha-D-heptose biosynthesis pathway (GDP-6dD-heptose pathway) includes D-glycero-alpha-D-manno-heptose-7-phosphate kinase (HddA or WcbL) and D-glycero-alpha-D-manno-heptose-1-phosphate guanylyltransferase (HddC or WcbM) instead of D-glycero-beta-D-manno-heptose-7-phosphate kinase (HldA) and D-glycero-beta-D-manno-heptose-1-phosphate adenylyltransferase (HldC), respectively. Identification of the activity of each enzyme in the GDP-6dD-heptose biosynthesis pathway by MS analysis, overview); Burkholderia pseudomallei [Park 2017]
- metabolism (the enzyme is part of the biosynthesis pathway of GDP-6-deoxy-alpha-D-manno-heptose); Yersinia pseudotuberculosis [Kim 2020]

Variants:
- S53N (site-directed mutagenesis, the mutant is constructed to mimic the UTP binding site of PpMurU, but GTP is still the major cofactor for the nucleotidylyltransferase activity for the mutant); Yersinia pseudotuberculosis [Kim 2019]
- S53V/E80Q (site-directed mutagenesis, the mutant is constructed to mimic the nucleotide-binding pocket of the UDPGP family, the GTP affinity is severely diminished without increment of pyrimidine affinity); Yersinia pseudotuberculosis [Kim 2019]

pH optimum:
- 7-7.5 (assay at); Yersinia pseudotuberculosis [Kim 2020]
- 7.5 (assay at); Burkholderia pseudomallei, Yersinia pseudotuberculosis [Park 2017, Kim 2019]

Temperature optimum:
- 22 °C (assay at room temperature); Yersinia pseudotuberculosis [Kim 2020]
- 25 °C (assay at); Yersinia pseudotuberculosis [Kim 2019]
- 37 °C (assay at); Burkholderia pseudomallei [Park 2017]

Crystal structure:
- purified recombinant wild-type His6-tagged enzyme with bound GMPPNP and Mg2+, hanging drop vapor diffusion method, from 0.05 M HEPES, pH 7.5, 1.2 M sodium citrate tribasic dehydrate, and 0.2 M MgCl2, room temperature, method optimization, X-ray diffraction structure determination and analysis at 1.55 A resolution, molecular replacement using the coordinates of native YpHddC (PDB ID 5XHW) as a search model; Yersinia pseudotuberculosis [Kim 2019]

Cloning:
- gene hddC or wcbM, DNA and amino acid sequence determination and analysis, recombinant expression of His-tagged enzyme in Escherichia coli strain BL21(DE3); Burkholderia pseudomallei [Park 2017]
- gene hddC, recombinant expression of N-terminally His6-tagged enzyme in Escherichia coli strain BL21(DE3); Yersinia pseudotuberculosis [Kim 2020]
- gene hddC, recombinant expression of N-terminally His6-tagged wild-type and mutant enzymes in Escherichia coli strain BL21(DE3); Yersinia pseudotuberculosis [Kim 2019]

Purification:
- recombinant His-tagged enzyme from Escherichia coli strain BL21(DE3) by nickel affinity and anion exchange chromatography; Burkholderia pseudomallei [Park 2017]
- recombinant N-terminally His6-tagged enzyme from Escherichia coli strain BL21(DE3) by nickel affinity chromatography and dialysis; Yersinia pseudotuberculosis [Kim 2020]
- recombinant N-terminally His6-tagged wild-type and mutant enzymes from Escherichia coli strain BL21(DE3) by nickel affinity chromatography; Yersinia pseudotuberculosis [Kim 2019]

Names used:
- D,D-heptose 1-phosphate guanosyltransferase; Aneurinibacillus thermoaerophilus [Kneidinger 2001]
- D-glycero-alpha-D-manno-heptose-1-phosphate guanylyltransferase; Burkholderia pseudomallei, Yersinia pseudotuberculosis [Park 2017, Kim 2019]
- D-glycero-alpha-D-mannoheptose-1-phosphate guanylyltransferase; Yersinia pseudotuberculosis [Kim 2020]
- D-glycero-D-manno-heptose 1-phosphate guanosyltransferase; Aneurinibacillus thermoaerophilus [Kneidinger 2001]
- HddC; Burkholderia pseudomallei, Yersinia pseudotuberculosis [Park 2017, Kim 2019, Kim 2020]
- WcbM; Burkholderia pseudomallei [Park 2017]
- YphddC; Yersinia pseudotuberculosis [Kim 2020]

References:
[Kneidinger 2001] Kneidinger, B.; Graninger, M.; Puchberger, M.; Kosma, P.; Messner, P. Biosynthesis of nucleotide-activated D-glycero-D-manno-heptose (2001), J. Biol. Chem., 276, 20935-20944.
[Park 2017] Park, J.; Lee, D.; Seo, E.K.; Ryu, J.S.; Shin, D.H. General assay for enzymes in the heptose biosynthesis pathways using electrospray ionization mass spectrometry (2017), Appl. Microbiol. Biotechnol., 101, 4521-4532 .
[Kim 2019] Kim, S.; Kim, M.S.; Jo, S.; Shin, D.H. GTP preference of D-glycero-alpha-D-manno-heptose-1-phosphate guanylyltransferase from Yersinia pseudotuberculosis (2019), Int. J. Mol. Sci., 21, 280 .
[Kim 2020] Kim, S.; Jo, S.; Kim, M.S.; Shin, D.H. A study of a potent inhibitor against a GDP-6-deoxy-alpha-D-manno-heptose biosynthesis pathway as antibiotic candidates (2020), Microb. Drug Resist., 26, 385-390 .